A biochemical reaction

Equation:
L-Glutaminyl-peptide <=> 5-Oxoprolyl-peptide + Ammonia

Compounds:
Ammonia (C00014, NH3)
5-Oxoprolyl-peptide (C02805, C7H9N2O4R(C2H2NOR)n)
L-Glutaminyl-peptide (C02986, C7H12N3O4R(C2H2NOR)n)

Substrate-product pairs:
5-Oxoprolyl-peptide / L-Glutaminyl-peptide (RC01060)

The reaction described above: L-glutaminyl-peptide gamma-gluramyltransferase (cyclizing)
KEGG reaction R04058

Enzymes:
glutaminyl-peptide cyclotransferase (EC 2.3.2.5)

Cross-references:
RHEA: 23655
